Regulated entity: GSTP1
Type: protein
Organism: Homo sapiens
Identifier: P09211
Protein name: Glutathione S-transferase P

Curated causal relations that act on it:
- EGFR (Epidermal growth factor receptor) up-regulates GSTP1 by phosphorylation at Tyr4 (yTVVYFPV), Tyr8 (MPPYTVVyFPVRGRC), Tyr199 (AFLASPEyVNLPING).
  Evidence (PMID 19254954; Homo sapiens, breast cancer cell): Taken together, these results and those of the ms/ms analyses confirmed tyr-3, tyr-7, and tyr-198 to be primary residues phosphorylated by egfr in the gstp1 protein. The phosphorylation increased gstp1 enzymatic activity significantly,
- PRKCA (Protein kinase C alpha type) up-regulates the activity of GSTP1 by phosphorylation at Ser185 (SAYVGRLsARPKLKA), Ser43 (VETWQEGsLKASCLY).
  Evidence (PMID 15604283; in vitro): Peptide phosphorylation analyses and both phosphorylation and enzyme kinetic studies with GSTP1 proteins mutated at candidate amino acid residues established Ser-42 and Ser-184 as putative phospho-acceptor residues for both kinases in the GSTP1 protein. Together, these findings show PKA- and PKC-dependent phosphorylation as a significant post-translational mechanism of regulation of GSTP1 function. Together, these results further support S42 and S184 as major phosphor-acceptor residues for PKA and PKC and suggest that the increased activity of the phospho-GSTP1 was not simply a consequence of the negative charge introduced in the GSTP1 protein by the phosphate group.All eight PKC isoforms, PKC-α, PKC-βI, PKC-βII, PKC-ε, PKC-γ, PKC-η, and PKC-ζ phosphorylated the GSTP1 protein efficiently
- PRKCB (Protein kinase C beta type) up-regulates the activity of GSTP1 by phosphorylation at Ser43 (VETWQEGsLKASCLY), Ser185 (SAYVGRLsARPKLKA).
  Evidence (PMID 15604283; in vitro): Peptide phosphorylation analyses and both phosphorylation and enzyme kinetic studies with GSTP1 proteins mutated at candidate amino acid residues established Ser-42 and Ser-184 as putative phospho-acceptor residues for both kinases in the GSTP1 protein. Together, these findings show PKA- and PKC-dependent phosphorylation as a significant post-translational mechanism of regulation of GSTP1 function. Together, these results further support S42 and S184 as major phosphor-acceptor residues for PKA and PKC and suggest that the increased activity of the phospho-GSTP1 was not simply a consequence of the negative charge introduced in the GSTP1 protein by the phosphate group.All eight PKC isoforms, PKC-α, PKC-βI, PKC-βII, PKC-ε, PKC-γ, PKC-η, and PKC-ζ phosphorylated the GSTP1 protein efficiently
- PRKCE (Protein kinase C epsilon type) up-regulates the activity of GSTP1 by phosphorylation at Ser43 (VETWQEGsLKASCLY), Ser185 (SAYVGRLsARPKLKA).
  Evidence (PMID 15604283; in vitro): Peptide phosphorylation analyses and both phosphorylation and enzyme kinetic studies with GSTP1 proteins mutated at candidate amino acid residues established Ser-42 and Ser-184 as putative phospho-acceptor residues for both kinases in the GSTP1 protein. Together, these findings show PKA- and PKC-dependent phosphorylation as a significant post-translational mechanism of regulation of GSTP1 function. Together, these results further support S42 and S184 as major phosphor-acceptor residues for PKA and PKC and suggest that the increased activity of the phospho-GSTP1 was not simply a consequence of the negative charge introduced in the GSTP1 protein by the phosphate group.All eight PKC isoforms, PKC-α, PKC-βI, PKC-βII, PKC-ε, PKC-γ, PKC-η, and PKC-ζ phosphorylated the GSTP1 protein efficiently
- PRKCG (Protein kinase C gamma type) up-regulates the activity of GSTP1 by phosphorylation at Ser185 (SAYVGRLsARPKLKA), Ser43 (VETWQEGsLKASCLY).
  Evidence (PMID 15604283; in vitro): Peptide phosphorylation analyses and both phosphorylation and enzyme kinetic studies with GSTP1 proteins mutated at candidate amino acid residues established Ser-42 and Ser-184 as putative phospho-acceptor residues for both kinases in the GSTP1 protein. Together, these findings show PKA- and PKC-dependent phosphorylation as a significant post-translational mechanism of regulation of GSTP1 function. Together, these results further support S42 and S184 as major phosphor-acceptor residues for PKA and PKC and suggest that the increased activity of the phospho-GSTP1 was not simply a consequence of the negative charge introduced in the GSTP1 protein by the phosphate group.All eight PKC isoforms, PKC-α, PKC-βI, PKC-βII, PKC-ε, PKC-γ, PKC-η, and PKC-ζ phosphorylated the GSTP1 protein efficiently
- PRKCH (Protein kinase C eta type) up-regulates the activity of GSTP1 by phosphorylation at Ser43 (VETWQEGsLKASCLY), Ser185 (SAYVGRLsARPKLKA).
  Evidence (PMID 15604283; in vitro): Peptide phosphorylation analyses and both phosphorylation and enzyme kinetic studies with GSTP1 proteins mutated at candidate amino acid residues established Ser-42 and Ser-184 as putative phospho-acceptor residues for both kinases in the GSTP1 protein. Together, these findings show PKA- and PKC-dependent phosphorylation as a significant post-translational mechanism of regulation of GSTP1 function. Together, these results further support S42 and S184 as major phosphor-acceptor residues for PKA and PKC and suggest that the increased activity of the phospho-GSTP1 was not simply a consequence of the negative charge introduced in the GSTP1 protein by the phosphate group.All eight PKC isoforms, PKC-α, PKC-βI, PKC-βII, PKC-ε, PKC-γ, PKC-η, and PKC-ζ phosphorylated the GSTP1 protein efficiently
- PRKCZ (Protein kinase C zeta type) up-regulates the activity of GSTP1 by phosphorylation at Ser185 (SAYVGRLsARPKLKA), Ser43 (VETWQEGsLKASCLY).
  Evidence (PMID 15604283; in vitro): Peptide phosphorylation analyses and both phosphorylation and enzyme kinetic studies with GSTP1 proteins mutated at candidate amino acid residues established Ser-42 and Ser-184 as putative phospho-acceptor residues for both kinases in the GSTP1 protein. Together, these findings show PKA- and PKC-dependent phosphorylation as a significant post-translational mechanism of regulation of GSTP1 function. Together, these results further support S42 and S184 as major phosphor-acceptor residues for PKA and PKC and suggest that the increased activity of the phospho-GSTP1 was not simply a consequence of the negative charge introduced in the GSTP1 protein by the phosphate group.All eight PKC isoforms, PKC-α, PKC-βI, PKC-βII, PKC-ε, PKC-γ, PKC-η, and PKC-ζ phosphorylated the GSTP1 protein efficiently
- FBXO8 (F-box only protein 8) destabilizes GSTP1 by binding.
  Evidence (PMID 31024008; Homo sapiens, SW-620 cell): Here, we show that loss of FBX8 accelerates chemical-induced colon tumorigenesis. FBX8 directly targets GSTP1 for ubiquitin-mediated proteasome degradation in CRC.
- Cullin 1-RBX1-Skp1 (complex: RBX1, SKP1, CUL1) destabilizes GSTP1 by polyubiquitination.
  Evidence (PMID 31024008; Homo sapiens, SW-620 cell): Here, we show that loss of FBX8 accelerates chemical-induced colon tumorigenesis. FBX8 directly targets GSTP1 for ubiquitin-mediated proteasome degradation in CRC.